Network: Tight junction-Actin signaling pathway
KEGG network element N01287, Homo sapiens
Type: Reference

Definition:
(OCLN,CLDN) == TJP1 == CTTN == ARP2/3 == (ACTB,ACTG1)

Steps:
1) (OCLN,CLDN) ((OCLN, (CLDN1, CLDN2, CLDN3, CLDN4, CLDN5, CLDN6, CLDN7, CLDN8, CLDN9, CLDN10, CLDN11, CLDN14, CLDN15, CLDN16, CLDN17, CLDN18, CLDN19, CLDN20, CLDN22, CLDN23, CLDN24, CLDN25, CLDN34))) forms a complex with TJP1.
2) TJP1 forms a complex with CTTN.
3) CTTN forms a complex with ARP2/3 (ACTR2+ACTR3+ARPC1A+ARPC1B+ARPC2+ARPC3+ARPC4+ARPC5+ARPC5L).
4) ARP2/3 forms a complex with (ACTB,ACTG1).

Genes:
  OCLN; occludin (GeneID 100506658)
  CLDN1; claudin 1 (GeneID 9076)
  CLDN2; claudin 2 (GeneID 9075)
  CLDN3; claudin 3 (GeneID 1365)
  CLDN4; claudin 4 (GeneID 1364)
  CLDN5; claudin 5 (GeneID 7122)
  CLDN6; claudin 6 (GeneID 9074)
  CLDN7; claudin 7 (GeneID 1366)
  CLDN8; claudin 8 (GeneID 9073)
  CLDN9; claudin 9 (GeneID 9080)
  CLDN10; claudin 10 (GeneID 9071)
  CLDN11; claudin 11 (GeneID 5010)
  CLDN14; claudin 14 (GeneID 23562)
  CLDN15; claudin 15 (GeneID 24146)
  CLDN16; claudin 16 (GeneID 10686)
  CLDN17; claudin 17 (GeneID 26285)
  CLDN18; claudin 18 (GeneID 51208)
  CLDN19; claudin 19 (GeneID 149461)
  CLDN20; claudin 20 (GeneID 49861)
  CLDN22; claudin 22 (GeneID 53842)
  CLDN23; claudin 23 (GeneID 137075)
  CLDN24; claudin 24 (GeneID 100132463)
  CLDN25; claudin 25 (GeneID 644672)
  CLDN34; claudin 34 (GeneID 100288814)
  TJP1; tight junction protein 1 (GeneID 7082)
  CTTN; cortactin (GeneID 2017)
  ACTR2; actin related protein 2 (GeneID 10097)
  ACTR3; actin related protein 3 (GeneID 10096)
  ARPC1A; actin related protein 2/3 complex subunit 1A (GeneID 10552)
  ARPC1B; actin related protein 2/3 complex subunit 1B (GeneID 10095)
  ARPC2; actin related protein 2/3 complex subunit 2 (GeneID 10109)
  ARPC3; actin related protein 2/3 complex subunit 3 (GeneID 10094)
  ARPC4; actin related protein 2/3 complex subunit 4 (GeneID 10093)
  ARPC5; actin related protein 2/3 complex subunit 5 (GeneID 10092)
  ARPC5L; actin related protein 2/3 complex subunit 5 like (GeneID 81873)
  ACTB; actin beta (GeneID 60)
  ACTG1; actin gamma 1 (GeneID 71)

Network maps:
  Pathogenic Escherichia coli (nt06180)

Pathways:
  Tight junction (hsa04530)

References:
  Lechuga S and Ivanov AI. Disruption of the epithelial barrier during intestinal inflammation: Quest for new molecules and mechanisms. Biochim Biophys Acta Mol Cell Res 1864:1183-1194 (2017) PMID:28322932
  Weed SA and Parsons JT. Cortactin: coupling membrane dynamics to cortical actin assembly. Oncogene 20:6418-34 (2001) PMID:11607842
